Organism: Plasmodium falciparum 3D7
Source: Malaria Parasite Metabolic Pathways (MPMP)

Roles in the map and the genes that fill them:
- DCP1: PF3D7_1032100 (mRNA-decapping enzyme subunit 1, putative)
- DCP2: PF3D7_1308900 (mRNA-decapping enzyme 2, putative)
- Lsm 1: PF3D7_1124400 (U6 snRNA-associated Sm-like protein LSm1, putative)
- Lsm 2: PF3D7_0520300 (U6 snRNA-associated Sm-like protein LSm2, putative)
- Lsm 3: PF3D7_0819900 (U6 snRNA-associated Sm-like protein LSm3, putative)
- Lsm 4: PF3D7_1107000 (U6 snRNA-associated Sm-like protein LSm4, putative)
- Lsm 5: PF3D7_1443300 (U6 snRNA-associated Sm-like protein LSm5, putative)
- Lsm 6: PF3D7_1325000 (U6 snRNA-associated Sm-like protein LSm6, putative)
- Lsm 7: PF3D7_1209200 (U6 snRNA-associated Sm-like protein LSm7, putative)
- Lsm 8: PF3D7_0829300 (U6 snRNA-associated Sm-like protein LSm8, putative)
- U6 snRNA: PF3D7_1341100 (U6 spliceosomal RNA)
- XRN1 (EC 3.1.13.1): PF3D7_0909400 (exoribonuclease, putative)

This is the pathway Lsm proteins and RNA processing

Category: Genetic Information Processing > Transcription- Biogenesis of RNA
